Ligand: pepcan-12
Type: peptide

Targets:
CB1 receptor [CNR1] (allosteric modulator, negative, selective; pKB 8.1-8.3; human; PMID 22952224)
CB2 receptor [CNR2] (allosteric modulator, positive; pKi 7.3; human; PMID 28842619)